Organism: Homo sapiens
Source: UniProt family, family

Members (4):
1. PPP1R2, PPP1R2B, PPP1R2C, PPP1R2P1

Category: Protein phosphatase inhibitor 2